Ambp (MGI:MGI:88002)
Organism: Mus musculus
Type: Gene Ontology causal activity model

Annotated activities:
- Ambp acts causally upstream of or within protein maturation [sequence orthology: PMID 8611630]